MIBiG BGC0003303: Gelatinamin A, Gelatinamin B

Organism: Brevibacillus gelatini (DSM 100115, NCCB 100559, PDF4)  (NCBI taxon 1655277)
Biosynthetic class: ribosomal, RiPP (RiPP type Lasso peptide; peptidases RNB57355.1; precursor peptide gelA, core AKKSKPGDGKHGRGVKKG; other crosslink between residues 1 and 8 (Macroclactam); other crosslink between residues 2 and 17 (Marolactam ))
Locus: RHHS01000024.1, positions 5828-14204. Evidence linking the locus to the compound: Heterologous expression [doi:10.1002/cbic.70378]; Correlation of genomic and metabolomic data [doi:10.1002/anie.202425134]
Annotation: completeness unknown, quality questionable.

Compounds
Gelatinamin A: C₇₆H₁₃₂N₂₈O₁₉, 1741.0223 Da; SMILES O=C(N[C@@H](CCCCNC1=O)C(N[C@@H](CCCCN)C(N[C@@H](CO)C(N[C@@H](CCCCN)C(N2[C@@H](CCC2)C(NCC(N[C@@H](C3)C(NCC(N[C@@H](CCCCN)C(N[C@@H](CC4=CNC=N4)C(NCC(N[C@@H](CCCNC(N)=N)C(NCC(N[C@@H](C(C)C)C(N[C@@H](CCCCN)C(N[C@H]1CCCCN)=O)=O)=O)=O)=O)=O)=O)=O)=O)=O)=O)=O)=O)=O)=O)[C@H](C)NC3=O; bioactivity: Antibiotic (antibacterial) (tested, not observed); structure evidence: Mass spectrometry [doi:10.1002/anie.202425134]; Mass spectrometry [doi:10.1002/cbic.70378]
Gelatinamin B: C78H137N29O21, 1816.0544 Da; SMILES O=C(N[C@@H](CCCCN)C(N[C@@H](CCCCN)C(N[C@@H](CO)C(N[C@@H](CCCCN)C(N1[C@@H](CCC1)C(NCC(N[C@@H](C2)C(NCC(N[C@@H](CCCCN)C(N[C@@H](CC3=CNC=N3)C(NCC(N[C@@H](CCCNC(N)=N)C(NCC(N[C@@H](C(C)C)C(N[C@@H](CCCCN)C(N[C@@H](CCCCN)C(NCC(O)=O)=O)=O)=O)=O)=O)=O)=O)=O)=O)=O)=O)=O)=O)=O)=O)=O)[C@H](C)NC2=O; structure evidence: Mass spectrometry [doi:10.1002/cbic.70378]

References: doi:10.1002/cbic.70378, doi:10.1002/anie.202425134, doi:10.64898/2025.12.02.691826